CACUL1: pathway-derived functional interactions
Reactome functional interaction network. Organism: Homo sapiens.

- CACUL1 is acted on by [expression control] ATF3.